EC 2.3.1.39: [acyl-carrier-protein] S-malonyltransferase (BRENDA) (part 4 of 4)
Reaction: malonyl-CoA + an [acyl-carrier protein] = CoA + a malonyl-[acyl-carrier protein]

Protein in Brassica juncea: rape [Shimakata 1983]
Substrates and products in Brassica juncea: malonyl-CoA + acyl-carrier protein -> CoA + malonyl-[acyl-carrier protein] (via stable covalent malonyl-enzyme intermediate) [Shimakata 1983]
Source tissue in Brassica juncea: seed [Shimakata 1983]

Protein in Cuphea lutea: Lythraceae [Shimakata 1983]
Substrates and products in Cuphea lutea: malonyl-CoA + acyl-carrier protein -> CoA + malonyl-[acyl-carrier protein] (via stable covalent malonyl-enzyme intermediate) [Shimakata 1983]

Protein in Pisum sativum: pea [Shimakata 1983]
Substrates and products in Pisum sativum: malonyl-CoA + acyl-carrier protein -> CoA + malonyl-[acyl-carrier protein] (via stable covalent malonyl-enzyme intermediate) [Shimakata 1983]

Protein in Euglena gracilis Z: Z [Hendren 1980]
Substrates and products in Euglena gracilis Z: malonyl-CoA + acyl-carrier protein -> CoA + malonyl-[acyl-carrier protein] (via stable covalent malonyl-enzyme intermediate) [Hendren 1980]

Protein in Pseudomonas sp.: Q9WXI0 (61-3) [Taguchi 1999]
Cloning in Pseudomonas sp.: cloning and sequencing of the enzyme gene using equivalent gene of Escherichia coli HB101 as a probe. The overexpression of the enzyme gene induces monomer supply for polyhydroxybutyrate production in Escherichia coli HB101 [Taguchi 1999]

Protein in Mycobacterium tuberculosis H37Rv: fabD (P9WNG5) [Ghadbane 2007, Li 2007]
Substrates and products in Mycobacterium tuberculosis H37Rv: malonyl-CoA + acyl-carrier protein -> CoA + malonyl-acyl-carrier protein [Li 2007]

Protein in Schizochytrium sp. TIO1101: S4TYX4 (gene fabD) [Cheng 2013]
Natural substrates and products in Schizochytrium sp. TIO1101: malonyl-CoA + an [acyl-carrier protein] -> CoA + a malonyl-[acyl-carrier protein] [Cheng 2013]

Protein in Escherichia coli ML103 / Streptomyces avermitilis MA-4680: studied in [Zhang 2012]

References:
[Shimakata 1983] Shimakata, T.; Stumpf, P.K. The purification and function of acetyl coenzyme A:acyl carrier protein transacylase (1983), J. Biol. Chem., 258, 3592-3598.
[Hendren 1980] Hendren, R.W.; Bloch, K. Fatty acid synthetases from Euglena gracilis. Separation of component activities of the ACP-dependent fatty acid synthetase and partial purification of the beta-ketoacyl-ACP synthetase (1980), J. Biol. Chem., 255, 1504-1508.
[Taguchi 1999] Taguchi, K.; Aoyagi, Y.; Matsusaki, H.; Fukui, T.; Doi, Y. Over-expression of 3-ketoacyl-ACP synthase III or malonyl-CoA-ACP transacylase gene induces monomer supply for polyhydroxybutyrate production in Escherichia coli HB101 (1999), Biotechnol. Lett., 21, 579-584.
[Ghadbane 2007] Ghadbane, H.; Brown, A.K.; Kremer, L.; Besra, G.S.; Fuetterer, K. Structure of Mycobacterium tuberculosis mtFabD, a malonyl-CoA:acyl carrier protein transacylase (MCAT) (2007), Acta Crystallogr. Sect. F, F63, 831-835.
[Li 2007] Li, Z.; Huang, Y.; Ge, J.; Fan, H.; Zhou, X.; Li, S.; Bartlam, M.; Wang, H.; Rao, Z. The crystal structure of MCAT from Mycobacterium tuberculosis reveals three new catalytic models (2007), J. Mol. Biol., 371, 1075-1083.
[Zhang 2012] Zhang, X.; Agrawal, A.; San, K.Y. Improving fatty acid production in Escherichia coli through the overexpression of malonyl coA-acyl carrier protein transacylase (2012), Biotechnol. Prog., 28, 60-65.
[Cheng 2013] Cheng, R.; Ge, Y.; Yang, B.; Zhong, X.; Lin, X.; Huang, Z. Cloning and functional analysis of putative malonyl-CoA:acyl-carrier protein transacylase gene from the docosahexaenoic acid-producer Schizochytrium sp. TIO1101 (2013), World J. Microbiol. Biotechnol., 29, 959-967.